EC 3.4.21.98: hepacivirin (BRENDA) (part 14 of 17)
Reaction: Hydrolysis of four peptide bonds in the viral precursor polyprotein, commonly with Asp or Glu in the P6 position, Cys or Thr in P1 and Ser or Ala in P1'
Application in Hepacivirus C: pharmacology (the viral protease may be a target for antiviral drugs) [Llinas-Brunet 1998]; medicine (natural substrate of enzyme is the mitochondrial antiviral signaling protein. Blocking the cleavage of mitochondrial antiviral signaling protein as means for prevention and treatment of hepatitis C) [Li 2005]; drug development (design of epitope-based vaccines, where epitopes preferably should be those in which the virus is unable to mutate due to viral fitness) [Soderholm 2006]; drug development (nonpeptide inhibitors of hepatitis C virus NS3-SP from Chinese medicinal herb Rhodiola kirilowii (Regel) may serve as potential candiate anti-hepatitis C virus agents) [Zuo 2007]; drug development (correct binding mode of 2-O-(4-O-galloylgalloyl)-1,3,4-tri-O-galloyl-beta-D-glucose can be used as a novel scaffold for anti-hepatitis C virus for the further reconstruction and design of new protease inhibitors) [Li 2007]; drug development ([1-[2-(2-carbamoyl-1-cyclobutylmethyl-2-oxo-ethylcarbamoyl)-6,6-dichloro-3-aza-bicyclo[3.1.0]hexane-3-carbonyl]-2,2-dimethyl-propyl]-carbamic acid tert-butyl ester is a lead for future SAR development) [Chen 2008]; medicine (NS3-4A protease has an essential role in the generation of the viral RNA replication machinery. One of the major means by which the virus antagonizes the host cell innate immune response. Viral resistance to most of the NS3-4A inhibitors is going to arise rapidly, at least in the course monotherapy treatment) [De Francesco 2007]; drug development (series of hepatitis C virus NS3 protease inhibitors comprising a trisubstituted cyclopentane N-acyl-(4R)-hydroxyproline mimic in the P2 position. The frequently used P2 hydroxyproline scaffold can successfully be displaced by a properly substituted cyclopentane scaffold. Further refinements of the compounds may provide even more effective hepatitis C virus NS3 protease inhibitors) [Johansson 2006]; drug development (very potent NS3 protease inhibitors encompassing the 4-hydroxy-cyclopent-2-ene-1,2-dicarboxylic acid, a N-acyl-Lhydroxyproline mimic, in the P2-position. These inhibitors display two carboxy terminus where the P2 template induces a reversal of direction of the P3/P4 amino acid chain) [Thorstensson 2007]; drug development (NS3 protease domain and minimal NS4A cofactor are sufficient to inhibit antiviral signaling through retinoic acid-inducible gene-I and melanoma differentiation-associated gene 5 and block activation of the downstream transcription factors interferon regulatory factor-3 and nuclear factor kappaB, accomplished by protease domain targeting and cleavage of interferon promoter stimulator-1. NS3-4A protease inhibitor therapy of hepatitis C virus infection can effectively remove the NS3-4A blockade to the innate immune response, restoring retinoic acid-inducible gene-I signaling to interferon promoter stimulator-1 and activation of IFN-stimulated gene expression in infected cells) [Johnson 2007]
Application in Hepacivirus C: drug development (combination with IFN-alpha with or without ribavirin may be a potential therapeutic strategy to suppress the emergence of Hepatitis C virus variants with substitutions at NS3 protease residue 155) [Zhou 2007]; medicine (NS3/4A-mediated trans-activation assay can be used to monitor Hepatitis C virus expression in different cell lines. NS3/4A-dependent chimera can be used to monitor hepatitis C virus infection and to perform the purification of hepatitis C virus-infected cells) [Breiman 2006]; domain movements between NS3 protease and NS3 helicase result in the regulation of its activities. NS3 protease increases the stability of subdomain 1 of the RNA helicase. Upon release of the carboxy-terminus from NS3 protease, the residues involved in this interaction are folded back into the last alpha helix. Slow collective motions of NS3. The two lowest-frequency normal modes are enough to describe reorientations of NS3 protease relative to NS3 helicase. Movements induce an increment in the exposure of the active site of NS3 protease that can be important during the proteolytic processing of the viral polyprotein. The third low-frequency normal mode is correlated to subdomain reorientations of NS3 helicase [Rosales-Leon 2007]; medicine (NS3 protease blunts the ability of hepatitis C virus to induce IFN-alpha promoter activity by proteolytically cleaving MAVS/IPS-1. Hepatitis C virus blocks the synthetic dsRNA-induced signaling pathway at a point upstream of MAVS/IPS-1 by an NS3-independent mechanism) [Cheng 2006]; drug development (barrier state B1 is a relevant molecular structure to be considered in the design of new inhibitors of the NS3 enzyme. Residues Arg-109, Lys-136, Gly-137, Arg-155 and Asp-79 are responsible for the electrostatic stabilization of B1. The tetra-coordinated intermediate I1, may also be of interest as possible targets for the design of new drugs) [Oliva 2007]; medicine (presence of the A156T mutation in close to 1% of NS3 sequences within the liver quasispecies of a chronic Hepatitis C patient never treated with anti-NS3-protease inhibitors) [Cubero 2008]; drug development (genotype 1a, different catalytic efficiencies among NS3/4A proteases from different or similar hepatitis C virus genotypes. Because modulation of enzymatic activity of the protease is dependent on the interactions of a small number of NS4A amino acid residues, the design of small peptidomimetic protease inhibitors may be feasible) [Franco 2008]
Application in Hepacivirus C: drug development (genotype 1b, different catalytic efficiencies among NS3/4A proteases from different or similar hepatitis C virus genotypes. Because modulation of enzymatic activity of the protease is dependent on the interactions of a small number of NS4A amino acid residues, the design of small peptidomimetic protease inhibitors may be feasible) [Franco 2008]; drug development (genotype 3a, different catalytic efficiencies among NS3/4A proteases from different or similar hepatitis C virus genotypes. Because modulation of enzymatic activity of the protease is dependent on the interactions of a small number of NS4A amino acid residues, the design of small peptidomimetic protease inhibitors may be feasible) [Franco 2008]; drug development (genotype 4a, different catalytic efficiencies among NS3/4A proteases from different or similar hepatitis C virus genotypes. Because modulation of enzymatic activity of the protease is dependent on the interactions of a small number of NS4A amino acid residues, the design of small peptidomimetic protease inhibitors may be feasible) [Franco 2008]; drug development (genotype 4d, different catalytic efficiencies among NS3/4A proteases from different or similar hepatitis C virus genotypes. Because modulation of enzymatic activity of the protease is dependent on the interactions of a small number of NS4A amino acid residues, the design of small peptidomimetic protease inhibitors may be feasible) [Franco 2008]; medicine (inhibitor shows selective and potent in vitro anti-HCV activity, the potential for combination with other anti-HCV agents, and a favorable pharmacokinetic profile) [Lin 2009]; molecular biology (in order to develop an efficient screening method to identify viral proteins and their ability to block Jak-Stat signaling, the 2FTGH (human fibrosarcoma cells) cell assay system is used in combination with transient transfection of hepatitis C virus proteins: Using 1000 U/ml interferon and 30 mM 6-thioguanine to treat 2FTGH cells, it is established that transient protein expression in this cell system yields 39% and 0% cell survival for the positive (HPV E7) and negative controls (GFP expression) respectively. Transient expression of HCV Core-p7 results in 22% cell survival, consistent with previous reports, while expression of the HCV serine protease NS3/4a results in 54% cell survival. Furthermore, it is shown that NS3/4a inhibits phosphorylation of Stat-1 at the serine residue) [Helbig 2008]
Application in Hepacivirus C: medicine (inhibitory effects of NS3-4A on antiviral signaling pathways are limited to the Cardif-mediated pathway in human hepatocytes) [Dansako 2009]; medicine (cleavage of T cell protein tyrosine phosphatase by NS3/4A induces a shift of the intrahepatic immune response toward a nonantiviral Th2-dominated immunity) [Brenndoerfer 2014]; analysis (generation of NS3/4A/Lap/LC-1 triple transgenic mouse liver-specifically and conditionally expressing reporter luciferase Fluc, Cre recombinase and reverse tetracycline-controlled transcriptional activator. NS3/4A protein is strictly and conditionally expressed in the liver of doxycycline-induced triple transgenic mice) [Lan 2014]; drug development (the epitopes B1, B8 and B9 are predicted to be ideal candidates for B-cell-based vaccine and are over 95% conserved across six major HCV genotypes. Determination of position and sequences of the peptides that may be used for development of peptide vaccines, overview) [Naeem 2017]; drug development (NS3 protease represents a drug target for treatment of HCV infections, development of inhibitors less sensitive to drug resistance, overview) [Belfrage 2016]
Names used in Hepacivirus C: NS3/4A protease [Ingallinella 2000, Di Marco 2000, Richer 2004, Slater 2003, Soderholm 2006, Baeck 2007, Breiman 2006, Franco 2008, Salloum 2010, Wang 2010, McCauley 2010, Nilsson 2010, Aparicio 2011, Romano 2011, Rimmert 2014, Taylor 2019, Wei 2018]; NS3 protease [Priestley 2002, Wyss 2004, Poupart 2001, Soderholm 2006, Tedbury 2007, Konstantinidis 2007, Johansson 2006, Baeck 2007, Thorstensson 2007, Venkatraman 2007, Zhou 2007, Poliakov 2007, Rosales-Leon 2007, Cheng 2006, Oliva 2007, Avolio 2009, El Hefnawi 2009, Lenz 2010, Liverton 2010, Peres-da-Silva 2010, Thibeault 2009, Lemm 2010, Clarke 2011, Abian 2010, Liu 2011]; NS3 protease [Khanizadeh 2016, Belfrage 2016]; nonstructural 3 protease [Richer 2004, Soderholm 2006]; NS3/4A serine protease [Colarusso 2003, Wang 2010]; serine protease NS3 [Casbarra 2002]; NS3-4A serine protease [Pacini 2004, De Francesco 2007, Zhou 2008, Arasappan 2006, Zhou 2007, Peres-da-Silva 2010]; NS2/3 protease [Tedbury 2007]; NS3 [Tedbury 2007, Poliakov 2007, Rosales-Leon 2007, El Hefnawi 2009, Lenz 2010, Liverton 2010, Lemm 2010, Geitmann 2011, Dietz 2015]; NS3 serine protease [Zuo 2007, Li 2007, Chen 2008, Bogen 2010]; NS3-SP [Zuo 2007]; NS3-4A [Konstantinidis 2007, Johnson 2007, Dansako 2009, Rebsamen 2008]; NS3-4A protease [Venkatraman 2007, Johnson 2007, Martin 2011, Jiang 2013]; non-structural 3 protein [Rosales-Leon 2007]; nonstructural protein 3 [Cheng 2006]; NS3-protease [Cubero 2008]; NS3 serine proteinase [Lin 2009, Dansako 2009, Avolio 2009]; NS3/4a [Helbig 2008]; NS3-4A serine proteinase [Bogen 2008]; HCV NS3/4A [Raboisson 2008]; HCV NS3 [Mederacke 2009]; NS3-NS4A protease [Massariol 2010]; sc-protease (single-chain NS3 protease domain) [Thibeault 2009]; NS3 protein [Khanizadeh 2016]; nonstructural protein 3-4A serine protease [Naeem 2017]; nonstructural protein 3-4Agene [Naeem 2017]; NS34Agene [Naeem 2017]; NS3?4A [Naeem 2017]; HCV NS3/4A protease [Taylor 2019]; HCV NS3 protease [Dietz 2015]

References:
[Llinas-Brunet 1998] Llinas-Brunet, M.; Bailey, M.; Fazal, G.; Goulet, S.; Halmos, T.; Laplante, S.; Maurice, R.; Poirier, M.; Poupart, M.A.; Thibeault, D.; Wernic, D.; Lamarre, D. Peptide-based inhibitors of the hepatitis C virus serine protease (1998), Bioorg. Med. Chem. Lett., 8, 1713-1718.
[Ingallinella 2000] Ingallinella, P.; Bianchi, E.; Ingenito, R.; Koch, U.; Steinkühler, C.; Altamura, S.; Pessi, A. Optimization of the P'-region of peptide inhibitors of hepatitis C virus NS3/4A protease (2000), Biochemistry, 39, 12898-12906.
[Priestley 2002] Priestley, E.S.; De Lucca, I.; Ghavimi, B.; Erickson-Viitanen, S.; Decicco, C.P. P1 Phenethyl peptide boronic acid inhibitors of HCV NS3 protease (2002), Bioorg. Med. Chem. Lett., 12, 3199-3202.
[Di Marco 2000] Di Marco, S.; Rizzi, M.; Volpari, C.; Walsh, M.A.; Narjes, F.; Colarusso, S.; De Francesco, R.; Matassa, V.G.; Sollazzo, M. Inhibition of the hepatitis C virus NS3/4A protease. The crystal structures of two protease-inhibitor complexes (2000), J. Biol. Chem., 275, 7152-7157.
[Richer 2004] Richer, M.J.; Juliano, L.; Hashimoto, C.; Jean, F. Serpin mechanism of hepatitis C virus nonstructural 3 (NS3) protease inhibition: induced fit as a mechanism for narrow specificity (2004), J. Biol. Chem., 279, 10222-10227.
[Colarusso 2003] Colarusso, S.; Koch, U.; Gerlach, B.; Steinkuhler, C.; De Francesco, R.; Altamura, S.; Matassa, V.G.; Narjes, F. Phenethyl amides as novel noncovalent inhibitors of hepatitis C virus NS3/4A protease: discovery, initial SAR, and molecular modeling (2003), J. Med. Chem., 46, 345-348.
[Wyss 2004] Wyss, D.F.; Arasappan, A.; Senior, M.M.; Wang, Y.S.; Beyer, B.M.; Njoroge, F.G.; McCoy, M.A. Non-peptidic small-molecule inhibitors of the single-chain hepatitis C virus NS3 protease/NS4A cofactor complex discovered by structure-based NMR screening (2004), J. Med. Chem., 47, 2486-2498.
[Poupart 2001] Poupart, M.A.; Cameron, D.R.; Chabot, C.; Ghiro, E.; Goudreau, N.; Goulet, S.; Poirier, M.; Tsantrizos, Y.S. Solid-phase synthesis of peptidomimetic inhibitors for the hepatitis C virus NS3 protease (2001), J. Org. Chem., 66, 4743-4751.
[Slater 2003] Slater, M.J.; Amphlett, E.M.; Andrews, D.M.; Bamborough, P.; Carey, S.J.; Johnson, M.R.; Jones, P.S.; Mills, G.; Parry, N.R.; Somers, D.O.N.; Stewart, A.J.; Skarzynski, T. Pyrrolidine-5,5-trans-lactams. 4. Incorporation of a P3/P4 urea leads to potent intracellular inhibitors of hepatitis C virus NS3/4A protease (2003), Org. Lett., 5, 4627-4630.
[Casbarra 2002] Casbarra, A.; Piaz, F.D.; Ingallinella, P.; Orru, S.; Pucci, P.; Pessi, A.; Bianchi, E. The effect of prime-site occupancy on the hepatitis C virus NS3 protease structure (2002), Protein Sci., 11, 2102-2112.
[Pacini 2004] Pacini, L.; Bartholomew, L.; Vitelli, A.; Migliaccio, G. Reporter substrates for assessing the activity of the hepatitis C virus NS3-4A serine protease in living cells (2004), Anal. Biochem., 331, 46-59.
[Li 2005] Li, X.D.; Sun, L.; Seth, R.B.; Pineda, G.; Chen, Z.J. Hepatitis C virus protease NS3/4A cleaves mitochondrial antiviral signaling protein off the mitochondria to evade innate immunity (2005), Proc. Natl. Acad. Sci. USA, 102, 17717-17722.
[Soderholm 2006] Soderholm, J.; Sallberg, M. A complete mutational fitness map of the hepatitis C virus nonstructural 3 protease: Relation to recognition by cytotoxic T lymphocytes (2006), J. Infect. Dis., 194, 1724-1728.
[Tedbury 2007] Tedbury, P.R.; Harris, M. Characterisation of the role of zinc in the hepatitis C virus NS2/3 auto-cleavage and NS3 protease activities (2007), J. Mol. Biol., 366, 1652-1660.
[Zuo 2007] Zuo, G.; Li, Z.; Chen, L.; Xu, X. Activity of compounds from Chinese herbal medicine Rhodiola kirilowii (Regel) Maxim against HCV NS3 serine protease (2007), Antiviral Res., 76, 86-92.
[Li 2007] Li, X.; Zhang, W.; Qiao, X.; Xu, X. Prediction of binding for a kind of non-peptic HCV NS3 serine protease inhibitors from plants by molecular docking and MM-PBSA method (2007), Bioorg. Med. Chem., 15, 220-226.
[Chen 2008] Chen, K.X.; Vibulbhan, B.; Yang, W.; Cheng, K.C.; Liu, R.; Pichardo, J.; Butkiewicz, N.; Njoroge, F.G. Potent and selective small molecule NS3 serine protease inhibitors of Hepatitis C virus with dichlorocyclopropylproline as P2 residue (2008), Bioorg. Med. Chem., 16, 1874-1883.
[De Francesco 2007] De Francesco, R.; Carfi, A. Advances in the development of new therapeutic agents targeting the NS3-4A serine protease or the NS5B RNA-dependent RNA polymerase of the hepatitis C virus (2007), Adv. Drug Deliv. Rev., 59, 1242-1262.
[Konstantinidis 2007] Konstantinidis, A.K.; Richardson, P.L.; Kurtz, K.A.; Tripathi, R.; Chen, C.M.; Huang, P.; Randolph, J.; Towne, D.; Donnelly, J.; Warrior, U.; Middleton, T.; Kati, W.M. Longer wavelength fluorescence resonance energy transfer depsipeptide substrates for hepatitis C virus NS3 protease (2007), Anal. Biochem., 368, 156-167.
[Zhou 2008] Zhou, Y.; Bartels, D.J.; Hanzelka, B.L.; Mueh, U.; Wei, Y.; Chu, H.M.; Tigges, A.M.; Brennan, D.L.; Rao, B.G.; Swenson, L.; Kwong, A.D.; Lin, C. Phenotypic characterization of resistant Val36 variants of hepatitis C virus NS3-4A serine protease (2008), Antimicrob. Agents Chemother., 52, 110-120.
[Johansson 2006] Johansson, P.O.; Baeck, M.; Kvarnstroem, I.; Jansson, K.; Vrang, L.; Hamelink, E.; Hallberg, A.; Rosenquist, A.; Samuelsson, B. Potent inhibitors of the hepatitis C virus NS3 protease: use of a novel P2 cyclopentane-derived template (2006), Bioorg. Med. Chem., 14, 5136-5151.
[Baeck 2007] Baeck, M.; Johansson, P.O.; Wangsell, F.; Thorstensson, F.; Kvarnstroem, I.; Ayesa, S.; Waehling, H.; Pelcman, M.; Jansson, K.; Lindstroem, S.; Wallberg, H.; Classon, B.; Rydergard, C.; Vrang, L.; Hamelink, E.; Hallberg, A.; Rosenquist, S.; Samuelsson, B. Novel potent macrocyclic inhibitors of the hepatitis C virus NS3 protease: use of cyclopentane and cyclopentene P2-motifs (2007), Bioorg. Med. Chem., 15, 7184-7202.
[Thorstensson 2007] Thorstensson, F.; Wangsell, F.; Kvarnstroem, I.; Vrang, L.; Hamelink, E.; Jansson, K.; Hallberg, A.; Rosenquist, S.; Samuelsson, B. Synthesis of novel potent hepatitis C virus NS3 protease inhibitors: discovery of 4-hydroxy-cyclopent-2-ene-1,2-dicarboxylic acid as a N-acyl-L-hydroxyproline bioisostere (2007), Bioorg. Med. Chem., 15, 827-838.
[Arasappan 2006] Arasappan, A.; Njoroge, F.G.; Chen, K.X.; Venkatraman, S.; Parekh, T.N.; Gu, H.; Pichardo, J.; Butkiewicz, N.; Prongay, A.; Madison, V.; Girijavallabhan, V. P2-P4 macrocyclic inhibitors of hepatitis C virus NS3-4A serine protease (2006), Bioorg. Med. Chem. Lett., 16, 3960-3965.
[Venkatraman 2007] Venkatraman, S.; Njoroge, F.G. Macrocyclic inhibitors of HCV NS3-4A protease: design and structure activity relationship (2007), Curr. Top. Med. Chem., 7, 1290-1301.
[Johnson 2007] Johnson, C.L.; Owen, D.M.; Gale, M. Functional and therapeutic analysis of hepatitis C virus NS3.4A protease control of antiviral immune defense (2007), J. Biol. Chem., 282, 10792-10803.
[Zhou 2007] Zhou, Y.; Mueh, U.; Hanzelka, B.L.; Bartels, D.J.; Wei, Y.; Rao, B.G.; Brennan, D.L.; Tigges, A.M.; Swenson, L.; Kwong, A.D.; Lin, C. Phenotypic and structural analyses of hepatitis C virus NS3 protease Arg155 variants: sensitivity to telaprevir (VX-950) and interferon alpha (2007), J. Biol. Chem., 282, 22619-22628.
[Poliakov 2007] Poliakov, A.; Sandstroem, A.; Akerblom, E.; Danielson, U.H. Mechanistic studies of electrophilic protease inhibitors of full length hepatic C virus (HCV) NS3 (2007), J. Enzyme Inhib. Med. Chem., 22, 191-199.
[Breiman 2006] Breiman, A.; Vitour, D.; Vilasco, M.; Ottone, C.; Molina, S.; Pichard, L.; Fournier, C.; Delgrange, D.; Charneau, P.; Duverlie, G.; Wychowski, C.; Maurel, P.; Meurs, E.F. A hepatitis C virus (HCV) NS3/4A protease-dependent strategy for the identification and purification of HCV-infected cells (2006), J. Gen. Virol., 87, 3587-3598.
[Rosales-Leon 2007] Rosales-Leon, L.; Ortega-Lule, G.; Ruiz-Ordaz, B. Analysis of the domain interactions between the protease and helicase of NS3 in dengue and hepatitis C virus (2007), J. Mol. Graph. Model., 25, 585-594.
[Cheng 2006] Cheng, G.; Zhong, J.; Chisari, F.V. Inhibition of dsRNA-induced signaling in hepatitis C virus-infected cells by NS3 protease-dependent and -independent mechanisms (2006), Proc. Natl. Acad. Sci. USA, 103, 8499-8504.
[Oliva 2007] Oliva, C.; Rodriguez, A.; Gonzalez, M.; Yang, W. A quantum mechanics/molecular mechanics study of the reaction mechanism of the hepatitis C virus NS3 protease with the NS5A/5B substrate (2007), Proteins, 66, 444-455.
[Cubero 2008] Cubero, M.; Esteban, J.I.; Otero, T.; Sauleda, S.; Bes, M.; Esteban, R.; Guardia, J.; Quer, J. Naturally occurring NS3-protease-inhibitor resistant mutant A156T in the liver of an untreated chronic hepatitis C patient (2008), Virology, 370, 237-245.
[Franco 2008] Franco, S.; Clotet, B.; Martinez, M.A. A wide range of NS3/4A protease catalytic efficiencies in HCV-infected individuals (2008), Virus Res., 131, 260-270.
[Lin 2009] Lin, T.I.; Lenz, O.; Fanning, G.; Verbinnen, T.; Delouvroy, F.; Scholliers, A.; Vermeiren, K.; Rosenquist, A.; Edlund, M.; Samuelsson, B.; Vrang, L.; de Kock, H.; Wigerinck, P.; Raboisson, P.; Simmen, K. In vitro activity and preclinical profile of TMC435350, a potent hepatitis C virus protease inhibitor (2009), Antimicrob. Agents Chemother., 53, 1377-1385.
[Helbig 2008] Helbig, K.J.; Yip, E.; McCartney, E.M.; Eyre, N.S.; Beard, M.R. A screening method for identifying disruptions in interferon signaling reveals HCV NS3/4a disrupts Stat-1 phosphorylation (2008), Antiviral Res., 77, 169-176.
[Dansako 2009] Dansako, H.; Ikeda, M.; Ariumi, Y.; Wakita, T.; Kato, N. Double-stranded RNA-induced interferon-beta and inflammatory cytokine production modulated by hepatitis C virus serine proteases derived from patients with hepatic diseases (2009), Arch. Virol., 154, 801-810.
[Bogen 2008] Bogen, S.; Arasappan, A.; Pan, W.; Ruan, S.; Padilla, A.; Saksena, A.K.; Girijavallabhan, V.; Njoroge, F.G. Hepatitis C virus NS3-4A serine protease inhibitors: SAR of new P1 derivatives of SCH 503034 (2008), Bioorg. Med. Chem. Lett., 18, 4219-4223.
[Raboisson 2008] Raboisson, P.; Lin, T.I.; Kock, H.; Vendeville, S.; Vreken, W.V.; McGowan, D.; Tahri, A.; Hu, L.; Lenz, O.; Delouvroy, F.; Surleraux, D.; Wigerinck, P.; Nilsson, M.; Rosenquist, S.; Samuelsson, B.; Simmen, K. Discovery of novel potent and selective dipeptide hepatitis C virus NS3/4A serine protease inhibitors (2008), Bioorg. Med. Chem. Lett., 18, 5095-5100.
[Avolio 2009] Avolio, S.; Robertson, K.; Hernando, J.I.; DiMuzio, J.; Summa, V. Inhibitors of hepatitis C virus NS3/4A: alpha-ketoamide based macrocyclic inhibitors (2009), Bioorg. Med. Chem. Lett., 19, 2295-2298.
[Rebsamen 2008] Rebsamen, M.; Meylan, E.; Curran, J.; Tschopp, J. The antiviral adaptor proteins Cardif and Trif are processed and inactivated by caspases (2008), Cell Death Differ., 15, 1804-1811.
[Mederacke 2009] Mederacke, I.; Wedemeyer, H.; Manns, M.P. Boceprevir, an NS3 serine protease inhibitor of hepatitis C virus, for the treatment of HCV infection (2009), Curr. Opin. Investig. Drugs, 10, 181-189.
[El Hefnawi 2009] El Hefnawi, M.M.; El Behaidy, W.H.; Youssif, A.A.; Ghalwash, A.Z.; El Housseiny, L.A.; Zada, S. Natural genetic engineering of hepatitis C virus NS5A for immune system counterattack (2009), Ann. N. Y. Acad. Sci., 1178, 173-185.
[Lenz 2010] Lenz, O.; Verbinnen, T.; Lin, T.I.; Vijgen, L.; Cummings, M.D.; Lindberg, J.; Berke, J.M.; Dehertogh, P.; Fransen, E.; Scholliers, A.; Vermeiren, K.; Ivens, T.; Raboisson, P.; Edlund, M.; Storm, S.; Vrang, L.; de Kock, H.; Fanning, G.C.; Simmen, K.A. In vitro resistance profile of the hepatitis C virus NS3/4A protease inhibitor TMC435 (2010), Antimicrob. Agents Chemother., 54, 1878-1887.
[Liverton 2010] Liverton, N.J.; Carroll, S.S.; Dimuzio, J.; Fandozzi, C.; Graham, D.J.; Hazuda, D.; Holloway, M.K.; Ludmerer, S.W.; McCauley, J.A.; McIntyre, C.J.; Olsen, D.B.; Rudd, M.T.; Stahlhut, M.; Vacca, J.P. MK-7009, a potent and selective inhibitor of hepatitis C virus NS3/4A protease (2010), Antimicrob. Agents Chemother., 54, 305-311.
[Salloum 2010] Salloum, S.; Kluge, S.F.; Kim, A.Y.; Roggendorf, M.; Timm, J. The resistance mutation R155K in the NS3/4A protease of hepatitis C virus also lead the virus to escape from HLA-A*68-restricted CD8 T cells (2010), Antiviral Res., 87, 272-275.
[Wang 2010] Wang, L.; Fu, Q.; Dong, Y.; Zhou, Y.; Jia, S.; Du, J.; Zhao, F.; Wang, Y.; Wang, X.; Peng, J.; Yang, S.; Zhan, L. Bioluminescence imaging of Hepatitis C virus NS3/4A serine protease activity in cells and living animals (2010), Antiviral Res., 87, 50-56.
[Peres-da-Silva 2010] Peres-da-Silva, A.; de Almeida, A.J.; Lampe, E. Mutations in hepatitis C virus NS3 protease domain associated with resistance to specific protease inhibitors in antiviral therapy naive patients (2010), Arch. Virol., 155, 807-811.
[Massariol 2010] Massariol, M.J.; Zhao, S.; Marquis, M.; Thibeault, D.; White, P.W. Protease and helicase activities of hepatitis C virus genotype 4, 5, and 6 NS3-NS4A proteins (2010), Biochem. Biophys. Res. Commun., 391, 692-697.
[Thibeault 2009] Thibeault, D.; Massariol, M.J.; Zhao, S.; Welchner, E.; Goudreau, N.; Gingras, R.; Llinas-Brunet, M.; White, P.W. Use of the fused NS4A peptide-NS3 protease domain to study the importance of the helicase domain for protease inhibitor binding to hepatitis C virus NS3-NS4A (2009), Biochemistry, 48, 744-753.
[McCauley 2010] McCauley, J.A.; McIntyre, C.J.; Rudd, M.T.; Nguyen, K.T.; Romano, J.J.; Butcher, J.W.; Gilbert, K.F.; Bush, K.J.; Holloway, M.K.; Swestock, J.; Wan, B.L.; Carroll, S.S.; DiMuzio, J.M.; Graham, D.J.; Ludmerer, S.W.; Mao, S.S.; Stahlhut, M.W.; Fandozzi, C.M.; Trainor, N.; Olsen, D.B.; Vacca, J.P.; Liverton, N.J. Discovery of vaniprevir (MK-7009), a macrocyclic hepatitis C virus NS3/4a protease inhibitor (2010), J. Med. Chem., 53, 2443-2463.
[Lemm 2010] Lemm, J.A.; OBoyle, D.; Liu, M.; Nower, P.T.; Colonno, R.; Deshpande, M.S.; Snyder, L.B.; Martin, S.W.; St Laurent, D.R.; Serrano-Wu, M.H.; Romine, J.L.; Meanwell, N.A.; Gao, M. Identification of hepatitis C virus NS5A inhibitors (2010), J. Virol., 84, 482-491.
[Martin 2011] Martin, M.M.; Condotta, S.A.; Fenn, J.; Olmstead, A.D.; Jean, F. In-cell selectivity profiling of membrane-anchored and replicase-associated hepatitis C virus NS3-4A protease reveals a common, stringent substrate recognition profile (2011), Biol. Chem., 392, 927-935.
[Nilsson 2010] Nilsson, M.; Belfrage, A.K.; Lindstroem, S.; Waehling, H.; Lindquist, C.; Ayesa, S.; Kahnberg, P.; Pelcman, M.; Benkestock, K.; Agback, T.; Vrang, L.; Terelius, Y.; Wikstroem, K.; Hamelink, E.; Rydergard, C.; Edlund, M.; Eneroth, A.; Raboisson, P.; Lin, T.I.; de Kock, H.; Wigerinck, P.; Simmen, K.; , S. Synthesis and SAR of potent inhibitors of the Hepatitis C virus NS3/4A protease: exploration of P2 quinazoline substituents (2010), Bioorg. Med. Chem. Lett., 20, 4004-4011.
[Clarke 2011] Clarke, M.O.; Chen, X.; Cho, A.; Delaney, W.E.; Doerffler, E.; Fardis, M.; Ji, M.; Mertzman, M.; Pakdaman, R.; Pyun, H.J.; Rowe, T.; Yang, C.Y.; Sheng, X.C.; Kim, C.U. Novel, potent, and orally bioavailable phosphinic acid inhibitors of the hepatitis C virus NS3 protease (2011), Bioorg. Med. Chem. Lett., 21, 3568-3572.
[Bogen 2010] Bogen, S.L.; Arasappan, A.; Velazquez, F.; Blackman, M.; Huelgas, R.; Pan, W.; Siegel, E.; Nair, L.G.; Venkatraman, S.; Guo, Z.; Doll, R.; Shih, N.Y.; Njoroge, F.G. Discovery of potent sulfonamide P4-capped ketoamide second generation inhibitors of hepatitis C virus NS3 serine protease with favorable pharmacokinetic profiles in preclinical species (2010), Bioorg. Med. Chem., 18, 1854-1865.
[Abian 2010] Abian, O.; Vega, S.; Neira, J.L.; Velazquez-Campoy, A. Conformational stability of hepatitis C virus NS3 protease (2010), Biophys. J., 99, 3811-3820.
[Liu 2011] Liu, Y.H.; Ramanathan, L.; Malcolm, B.; Njoroge, G.; Chan, T.Y.; Pramanik, B.N. Screening and rank ordering of reversible mechanism-based inhibitors of hepatitis C virus NS3 protease using electrospray ionization mass spectrometry (2011), J. Mass Spectrom., 46, 764-771.
[Geitmann 2011] Geitmann, M.; Dahl, G.; Danielson, U.H. Mechanistic and kinetic characterization of hepatitis C virus NS3 protein interactions with NS4A and protease inhibitors (2011), J. Mol. Recognit., 24, 60-70.
[Aparicio 2011] Aparicio, E.; Franco, S.; Parera, M.; Andres, C.; Tural, C.; Clotet, B.; Martinez, M.A. Complexity and catalytic efficiency of hepatitis C virus (HCV) NS3 and NS4A protease quasispecies influence responsiveness to treatment with pegylated interferon plus ribavirin in HCV/HIV-coinfected patients (2011), J. Virol., 85, 5961-5969.
[Romano 2011] Romano, K.P.; Laine, J.M.; Deveau, L.M.; Cao, H.; Massi, F.; Schiffer, C.A. Molecular mechanisms of viral and host cell substrate recognition by hepatitis C virus NS3/4A protease (2011), J. Virol., 85, 6106-6116.
[Jiang 2013] Jiang, M.; Mani, N.; Lin, C.; Ardzinski, A.; Nelson, M.; Reagan, D.; Bartels, D.; Zhou, Y.; Nicolas, O.; Rao, B.G.; Mueh, U.; Hanzelka, B.; Tigges, A.; Rijnbrand, R.; Kieffer, T.L. In vitro phenotypic characterization of hepatitis C virus NS3 protease variants observed in clinical studies of telaprevir (2013), Antimicrob. Agents Chemother., 57, 6236-6245.
[Rimmert 2014] Rimmert, B.; Sabet, S.; Ackad, E.; Yousef, M.S. A 3D structural model and dynamics of hepatitis C virus NS3/4A protease (genotype 4a, strain ED43) suggest conformational instability of the catalytic triad: implications in catalysis and drug resistivity (2014), J. Biomol. Struct. Dyn., 32, 950-958.
[Brenndoerfer 2014] Brenndoerfer, E.D.; Brass, A.; Karthe, J.; Ahlen, G.; Bode, J.G.; Saellberg, M. Cleavage of the T cell protein tyrosine phosphatase by the hepatitis C virus nonstructural 3/4A protease induces a Th1 to Th2 shift reversible by ribavirin therapy (2014), J. Immunol., 192, 1671-1680.
[Lan 2014] Lan, H.Y.; Zhao, Y.; Yang, J.; Sun, M.N.; Lei, Y.F.; Yao, M.; Huang, X.J.; Zhang, J.M.; Xu, Z.K.; Lue, X.; Yin, W. Establishment of a novel triple-transgenic mouse: conditionally and liver-specifically expressing hepatitis C virus NS3/4A protease (2014), Mol. Biol. Rep., 41, 7349-7359.
[Khanizadeh 2016] Khanizadeh, S.; Ravanshad, M.; Hosseini, S.; Davoodian, P.; Zadeh, A.; Sabahi, F.; Sarvari, J.; Khanlari, Z.; Hasani-Azad, M. The possible role of NS3 protease activity of hepatitis C virus on fibrogenesis and miR-122 expression in hepatic stellate cells (2016), Acta Virol., 60, 242-248 .
[Naeem 2017] Naeem, A.; Waheed, Y. Sequence analysis of hepatitis C virus nonstructural protein 3-4A serine protease and prediction of conserved B and T cell epitopes (2017), Biomed. Rep., 7, 563-566 .
[Belfrage 2016] Belfrage, A.K.; Abdurakhmanov, E.; Kerblom, E.; Brandt, P.; Oshalim, A.; Gising, J.; Skogh, A.; Neyts, J.; Danielson, U.H.; Sandstroem, A. Discovery of pyrazinone based compounds that potently inhibit the drug-resistant enzyme variant R155K of the hepatitis C virus NS3 protease (2016), Bioorg. Med. Chem., 24, 2603-2620 .
[Taylor 2019] Taylor, J.; Zipfel, S.; Ramey, K.; Vivian, R.; Schrier, A.; Karki, K.; Katana, A.; Kato, D.; Kobayashi, T.; Martinez, R.; Sangi, M.; Siegel, D.; Tran, C.; Yang, Z.; Zablocki, J.; Yang, C.; Wang, Y.; Wang, K.; Chan, K.; Barauskas, O.; Cheng, G.; Jin, D. Discovery of the pan-genotypic hepatitis C virus NS3/4A protease inhibitor voxilaprevir (GS-9857) A component of Vosevi (2019), Bioorg. Med. Chem. Lett., 29, 2428,2436 .
[Wei 2018] Wei, Y.; Yang, J.; Kishore Sakharkar, M.; Wang, X.; Liu, Q.; Du, J.; Zhang, J.J. Evaluating the inhibitory effect of eight compounds from Daphne papyracea against the NS3/4A protease of hepatitis C virus (2018), Nat. Prod. Res., 0, 1-4 .
[Dietz 2015] Dietz, J.; Lutz, T.; Knecht, G.; Gute, P.; Berkowski, C.; Lange, C.M.; Khaykin, P.; Stephan, C.; Brodt, H.R.; Herrmann, E.; Zeuzem, S.; Sarrazin, C. Evolution and function of the HCV NS3 protease in patients with acute hepatitis C and HIV coinfection (2015), Virology, 485, 213-222 .